Organism: Homo sapiens

Regulation collected from pathway and interaction resources:
AR (Androgen receptor) regulates transcription of [this gene product] [HTRIdb; PMID 20610535]
Binding partners, no direction known: MID1 [HuRI, IntAct; PMID 25416956, 32296183]; MRFAP1L1 [HuRI, IntAct; PMID 25416956, 32296183]; TRIM39 [HuRI, IntAct, SPIKE; PMID 16189514, 25416956]; UBE2D2 [HINT, HuRI, IntAct, Lit-BM-17; PMID 24211586, 33961781, 32296183]; UBE2D3 [HINT, HuRI, Lit-BM-17; PMID 24211586]; UBE2D4 [HINT, HuRI, IntAct, Lit-BM-17; PMID 24211586, 19549727, 32296183]

Intercellular roles and location: intracellular

Target: UBTD1
Identifier: Q9HAC8
Protein name: Ubiquitin domain-containing protein 1